microRNA: mmu-miR-155-5p
Species: Mus musculus
Database: miRTarBase
Content: experimentally tested microRNA to target interactions; genes are those of the organism named

Repressed targets with strong evidence (28):
- Pmaip1 (phorbol-12-myristate-13-acetate-induced protein 1): Luciferase reporter assay, Microarray, qRT-PCR, Western blot; ChIP-seq, Luciferase reporter assay (site AGCAUUA); PMID 22509021, 23572582
- Inpp5d (inositol polyphosphate-5-phosphatase D): Western blot, Luciferase reporter assay; Reporter assay; Immunohistochemistry, In situ hybridization, Luciferase reporter assay, qRT-PCR, Western blot (site UGGUGGGUCCUGAUGUUUUUAAAAAGCAUUAAAGAAA); Luciferase reporter assay (site GAGAUGUUUUUAAAAAGCAUUAA, GAGAUGTATTACATCCGACTAUAA); Western blot, Luciferase reporter assay, Other, Reporter assay, Microarray, qRT-PCR, Immunohistochemistry, In situ hybridization, Flow, Immunoblot; PMID 19520806, 20435894, 24522920, 26828700, 24937178, 27447824, 23422749, 23603793
- Cish (cytokine inducible SH2-containing protein): Luciferase reporter assay, Microarray, qRT-PCR, Western blot; PMID 24778118
- Rhoa (ras homolog family member A): qRT-PCR, Luciferase reporter assay, Western blot (site AGCCAACCACGATTATTAA, ATTCCCACAGAAAGTGTATTGC); PMID 18794355
- Tspan14 (tetraspanin 14): Luciferase reporter assay, Microarray, qRT-PCR, Western blot; Luciferase reporter assay, Microarray, qRT-PCR, Western blot, Flow, Immunoblot; PMID 22509021, 23603793, 27447824
- Lpin1 (lipin 1): Luciferase reporter assay, Microarray, qRT-PCR, Western blot; PMID 22509021
- Gsk3b (glycogen synthase kinase 3 beta): Luciferase reporter assay, Microarray, qRT-PCR, Western blot (site CUGGUACUGUAAUUUGCAUUAAAA, CUGGUACUGUAAUUUGATCUAAAA); PMID 23648819
- Ikbke (inhibitor of kappaB kinase epsilon): GFP reporter assay, Luciferase reporter assay; GFP reporter assay, Luciferase reporter assay, Other, Flow, Immunoblot, Microarray, qRT-PCR; PMID 17911593, 23603793
- Cebpb (CCAAT/enhancer binding protein beta): Western blot, Luciferase reporter assay; PMID 19520806
- Rheb (Ras homolog enriched in brain): Luciferase reporter assay, Western blot, qRT-PCR (site CCAAGAAUUUUAUCGGCAUUAAU, CCAAGAAUUUUAUCGGCAAAUAU); quantitative PCR, Other, Luciferase reporter assay, Western blot, RT-PCR; PMID 24130493, 18055230
- Maf (MAF bZIP transcription factor): Luciferase reporter assay, Microarray, qRT-PCR, Western blot (site GUUUUAUCUUAGCAUUGU, CUGAAAGUUUAGUCUGCCAUUAA); Luciferase reporter assay, Microarray, qRT-PCR, Western blot, Other; PMID 17463290, 27447824
- Socs1 (suppressor of cytokine signaling 1): Luciferase reporter assay, qRT-PCR (site CTGCCGCTGTGCCGCAGCATTAA); Luciferase reporter assay, Western blot (site CGCTGTGCCGCAGCATTAAGTGGGGGCGCCTT); Luciferase reporter assay; Luciferase reporter assay, qRT-PCR, Western blot (site GCCCGCCGUGCACGCAGCAUUAA, GCCCGCCGUGCACGCAGCUAAUA); Luciferase reporter assay, qRT-PCR, Western blot, Immunoblot, ELISA, Flow, Other (site CCGCUGUGCCGCAGCAUUAA); Luciferase reporter assay, qRT-PCR, Western blot, Immunoblot, ELISA, Flow, Other (site CGGCUGCCGCUGUGCCGCAGCAUUAAGUGGGGGCGCCUUAUUAUUUCUUAU); Luciferase reporter assay, qRT-PCR, Western blot, Immunoblot, ELISA, Flow, Other; PMID 19699171, 19144316, 22634176, 27843203, 20937844, 23091595, 27817193; ELISA, qRT-PCR, Western blot; PMID 27817193
- Cldn1 (claudin 1): Luciferase reporter assay, Northern blot, qRT-PCR (site UAGGAAUUUGUAUAAAGCAUUAC); PMID 23523916
- Fos (Fos proto-oncogene, AP-1 transcription factor subunit): Immunofluorescence, Luciferase reporter assay, Microarray, qRT-PCR, Western blot (site ACUGCCCGAGCUGGUGCAUUAC); PMID 21385848
- Fadd (Fas associated via death domain): GFP reporter assay, Luciferase reporter assay; Luciferase reporter assay, qRT-PCR, Western blot; PMID 17911593, 23797321
- Spi1 (Spi-1 proto-oncogene): Luciferase reporter assay, Reporter assay;Other; PMID 18055230
- Mgp (matrix Gla protein): Luciferase reporter assay, Western blotting, qRT-PCR, Flow cytometry; PMID 32215174
- Trp53inp1 (transformation related protein 53 inducible nuclear protein 1): Western blot, Luciferase reporter assay; PMID 17911264
- Pea15a (proliferation and apoptosis adaptor protein 15A): Immunohistochemistry, Luciferase reporter assay, qRT-PCR (site UUUUUUGUGGUUUUUAGCAUUAA); PMID 21247879
- Nr1h3 (nuclear receptor subfamily 1, group H, member 3): FACS, Immunohistochemistry, In situ hybridization, Luciferase reporter assay, Microarray, qRT-PCR, Western blot (site GCUGGGUGAAGGAGAGAGCCUUGCGUAGCAUUAAGGGAGAGUC, GCUGGGUGAAGGAGAGAGCCUUGCGUAGgatccAGGGAGAGUC); PMID 23991091
- Csnk1a1 (casein kinase 1, alpha 1): Luciferase reporter assay (site UUCUCUUUAGGACUCUGCAUUAA, UUCUCUUUAGGACUCUUAGCCGA); PMID 26828700
- Ripk1 (receptor (TNFRSF)-interacting serine-threonine kinase 1): GFP reporter assay, Luciferase reporter assay; PMID 17911593
- Aicda (activation-induced cytidine deaminase): Luciferase reporter assay, qRT-PCR, Reporter assay (site CCAUUCUCUCAAAAGCAUUAA, CCAUUCUCUCAAAcuccaacc); Immunoblot, qRT-PCR, Luciferase reporter assay, Other, qRT-PCR;Other, Reporter assay (site AATCACAAGCCATTCTCTCAAAAGCATTAA, AATCACAAGCCATTCTCTCAAAGCGCGCGC); PMID 18450484, 18455451
- Bmal1 (basic helix-loop-helix ARNT like 1): qRT-PCR, Western blot; PMID 25995365
- Cd209a (CD209a antigen): Western blot; PMID 23252865
- Fgf7 (fibroblast growth factor 7): Luciferase reporter assay (site UUUUGUUUAUUUUAAAAGACUGCAUUAAA, UUAUUUCCCUCUGUGAUUACAGCAUUAAA); PMID 19701459
- Tab2 (TGF-beta activated kinase 1/MAP3K7 binding protein 2): Luciferase reporter assay; Luciferase reporter assay, Other, Microarray; PMID 19193853, 23603793
- Hdac4 (histone deacetylase 4): Immunoblot, Luciferase reporter assay, Microarray, qRT-PCR (site tgagctgaaagcattacctaccatatagccttccct, cctcgtgagccgtgagggtggttggcattag); PMID 23169640

Tested and not found to be a functional target (2):
- Aire (autoimmune regulator): Western blotting, qRT-PCR, Immunofluorescence; PMID 35643451
- Pias3 (protein inhibitor of activated STAT 3): Western blot; PMID 22517757

Weak evidence from HITS-CLIP, PMID 21258322 (3):
- Opa1 (OPA1, mitochondrial dynamin like GTPase)
- Isoc1 (isochorismatase domain containing 1)
- Chrna2 (cholinergic receptor nicotinic alpha 2 subunit)

Weak evidence from HITS-CLIP, PMID 23142080 (9):
- Camta1 (calmodulin binding transcription activator 1)
- Ccnh (cyclin H)
- Cpd (carboxypeptidase D)
- Etv3 (ets variant 3)
- Mfsd6 (major facilitator superfamily domain containing 6)
- Nwd2 (NACHT and WD repeat domain containing 2)
- Osr1 (odd-skipped related transcription factor 1)
- Rnf6 (ring finger protein (C3H2C3 type) 6)
- Zfp322a (zinc finger protein 322A)

Weak evidence from HITS-CLIP, PMID 25083871 (1):
- Msi2 (musashi RNA-binding protein 2)
